Reaction: scyllo-inositol:NADP+ oxidoreductase
KEGG reaction R09954

Equation
scyllo-Inositol + NADP+ <=> 2,4,6/3,5-Pentahydroxycyclohexanone + NADPH + H+

Compounds
- NADPH (C00005, C21H30N7O17P3)
- NADP+ (C00006, C21H29N7O17P3)
- H+ (C00080, H)
- 2,4,6/3,5-Pentahydroxycyclohexanone (C00691, C6H10O6)
- scyllo-Inositol (C06153, C6H12O6)

Substrate-product pairs
- NADPH / NADP+ (RC00001)
- 2,4,6/3,5-Pentahydroxycyclohexanone / scyllo-Inositol (RC00182)

Pathways
- Inositol phosphate metabolism (map00562)
- Metabolic pathways (map01100)
- Microbial metabolism in diverse environments (map01120)

Enzymes
- scyllo-inositol 2-dehydrogenase (NADP+) (EC 1.1.1.371)
- (EC 1.1.1.-)

Orthologs
- scyllo-inositol 2-dehydrogenase (NADP+) (iolW, K16044)
- scyllo-inositol 2-dehydrogenase (NADP+) (iolU, K22230)

Cross-references
- RHEA: 39066
